ST14
Organism: Homo sapiens

Complexes listed under this subunit:
- SPINT1, ST14 [PDB; PDB:4isl, PDB:4iso, PDB:4isn]
- ST14 x2 [PDB; PDB:5lyo, PDB:4o9v, PDB:4o97, PDB:4r0i]